Relations of Homo sapiens CDKN1B in Comparative Toxicogenomics Database, through Pathway Commons
This database curates links between chemicals and genes. Its gene-to-gene pairs are inferred by rule, often only because both genes are linked to the same chemical, so the cited papers may not show a direct effect.

CDKN1B controls expression of CCND1 [PMID 16954443]; CDK2 [PMID 22850687].
CDKN1B has its expression controlled by AGT; AHR [PMID 35182551]; AR [PMID 27132804]; CCN1; CCND1 [PMID 16954443]; DNMT3B [PMID 18544619]; ESR1 [PMID 29134746]; FOLR1 [PMID 26056802]; FOXO1 [PMID 10783894, 11094066, 14981546, 15220471, 15905404, 16266983 and 6 more]; FOXO3 [PMID 10783894, 11094066, 11313917, 14976264, 14981546, 15905404 and 9 more]; FOXO4 [PMID 10783894, 11094066, 14981546, 15905404, 16266983, 18787071 and 5 more]; GJA1 [PMID 28176351]; HIF1A [PMID 28552779]; HRH4 [PMID 22363581]; IFNG [PMID 15710386, 17960384]; IL2; INS [PMID 11230179, 28628672]; JUND [PMID 18454173]; KLF4 [PMID 18314491]; MIR17 [PMID 34537908]; MIR630; NR2F1 [PMID 35182551]; OGT [PMID 23029544]; PDGFB; PGR [PMID 22266097].
CDKN1B has its expression controlled by PIK3CA [PMID 20453058]; PPARG [PMID 11034103, 14618613, 16112107]; PRKAA1 [PMID 26643070]; PTEN; RB1 [PMID 24987858]; RHOA [PMID 22028818]; SSTR5; TES [PMID 18454173]; TNFSF10 [PMID 18226269]; TP53 [PMID 12589031, 18850315, 26056802]; VEGFC.
CDKN1B has its state changed by ABCB1 [PMID 11322924, 15112361]; ADCYAP1 [PMID 18850315, 19926922]; ADCYAP1R1 [PMID 18850315, 19926922]; ADIPOQ [PMID 18850315, 19081562]; AKR1B10 [PMID 17138864, 21187079]; AKR1C3 [PMID 17138864, 21187079]; AKR1C4 [PMID 18850315, 21570127]; BMP2 [PMID 18850315, 20639315, 23313114]; CD247 [PMID 16322758, 24792400]; CD28 [PMID 16322758, 24792400]; CD3D [PMID 16322758, 24792400]; CD3E [PMID 16322758, 24792400]; CD3G [PMID 16322758, 24792400]; CGA [PMID 18850315, 20926582]; CGB3 [PMID 16085667, 18191855, 18832102, 18850315, 19368227, 19541795 and 12 more]; CGB5 [PMID 16085667, 18191855, 18832102, 18850315, 19368227, 19541795 and 12 more]; CGB8 [PMID 16085667, 18191855, 18832102, 18850315, 19368227, 19541795 and 12 more]; CKS1B; CRH [PMID 17170093, 18850315]; CX3CL1 [PMID 18292196, 18850315]; CYP11A1 [PMID 11502818, 15819722, 18850315]; CYP27B1 [PMID 16322758, 16494812, 21542014, 26704532]; F2 [PMID 18850315, 22207716]; F2R [PMID 18850315, 22207716]; F2RL3 [PMID 18850315, 22207716].
CDKN1B has its state changed by FGF23 [PMID 15264182, 15917335, 16020653, 16322758]; FGF9 [PMID 18850315, 22798350, 22872763]; FSHB [PMID 17099214, 17656051, 18325989, 18511507, 18535249, 18850315 and 13 more]; GC [PMID 6894152, 16322758]; GNRH1 [PMID 18850315, 19261682]; GSTA1 [PMID 18850315, 23650189]; GSTA3 [PMID 18426392, 18850315, 23650189]; HSD3B1 [PMID 16054388, 18850315]; IGF1 [PMID 17656051, 18850315, 19081562, 21239528, 21315524, 21885231 and 3 more]; LEP [PMID 18850315, 19849856]; LEPR [PMID 18850315, 19849856]; LHB [PMID 16740971, 17154301, 18850315, 19617652, 19926922, 21220312 and 7 more]; MAPK1 [PMID 9042862, 10375532, 10781063, 10831586, 10931950, 11250155 and 78 more]; MAPK3 [PMID 10375532, 10781063, 10831586, 10931950, 11250155, 11425869 and 44 more]; NAMPT [PMID 18850315, 23315983]; NOG [PMID 18850315, 20639315]; NR5A1 [PMID 18850315, 20045459]; PAEP [PMID 15852231, 18850315]; PAPPA [PMID 18850315, 20130263]; PDGFB; POMC [PMID 18850315, 19489000, 21332028]; PPARG [PMID 14618613]; PRL [PMID 12650681, 18850315]; PTH [PMID 15891005, 16322758]; RAD50 [PMID 18850315, 21520325].
CDKN1B has its state changed by SKP2 [PMID 23029392]; SLC16A1 [PMID 15173093, 19023563]; SLC22A1 [PMID 11322924, 24947867]; SLCO1A2 [PMID 11322924, 24947867]; SLCO1B1 [PMID 11322924, 24947867]; SLCO1B3 [PMID 11322924, 24947867]; SLCO2A1 [PMID 11322924, 24947867]; SLCO2B1 [PMID 11322924, 24947867]; SLCO5A1 [PMID 11322924, 24947867]; SMAD2 [PMID 18850315]; SMAD3 [PMID 18850315]; TGFB1 [PMID 12417722, 18511507, 18850315]; TNF [PMID 16891052, 18850315, 19092986]; VIP [PMID 18850315, 19926922].
CDKN1B is affected by (+)-Tetrandrine [PMID 30123091]; (-)-citrinin [PMID 30428381]; (-)-epigallocatechin 3-gallate [PMID 22079256]; 1,2,5,6,9,10-hexabromocyclododecane [PMID 26804032, 32466334]; 1,3-thiazolidine-2,4-dione [PMID 15916743]; 14-Deoxy-11,12-didehydroandrographolide [PMID 22101062]; 15-deoxy-delta(12,14)-prostaglandin J2 [PMID 15729575]; 17beta-estradiol [PMID 9705214, 17283133, 22064387, 23029392, 29134746, 36460128]; 17beta-hydroxy-5alpha-androstan-3-one [PMID 26804032, 27132804]; 18alpha-glycyrrhetinic acid [PMID 31325423]; 2,2',4,4'-Tetrabromodiphenyl ether [PMID 26988655]; 2,3,7,8-tetrachlorodibenzodioxine [PMID 9705214, 10398686, 14742689, 15157999, 18227101, 20486776 and 3 more]; 2-(2-amino-3-methoxyphenyl)chromen-4-one [PMID 17283133, 17513607]; 2-cyclopenten-1-one [PMID 16061222]; 2-methoxy-17beta-estradiol [PMID 23967052]; 3',5'-cyclic AMP [PMID 21693435]; 3,3',5-triiodo-L-thyronine [PMID 16021636, 20638743]; 3,3'-diindolylmethane [PMID 22290291]; 3-isobutyl-1-methyl-7H-xanthine [PMID 28628672]; 3-methylcholanthrene [PMID 18022818]; 4,4'-sulfonyldiphenol [PMID 28628672, 30292839]; 4-(N-nitrosomethylamino)-1-(3-pyridyl)butan-1-one [PMID 18805435, 30236600]; 4-\{[(5,5,8,8-tetramethyl-5,6,7,8-tetrahydronaphthalen-2-yl)carbonyl]amino\}benzoic acid [PMID 16618747]; 4-hydroxyphenyl retinamide [PMID 16270382]; 4-nonylphenol [PMID 26804032].
CDKN1B is affected by 4-tert-octylphenol [PMID 32466334]; 5-aza-2'-deoxycytidine [PMID 17185465, 18622747]; 5-fluorouracil [PMID 18930000]; 9-Methoxycamptothecin [PMID 23369935]; 9-cis-retinoic acid [PMID 11348869, 16340750]; Alisol B [PMID 20197400]; Anthocyanins [PMID 27444805]; Arsenic [PMID 25304211, 25868784]; Arsenic Trioxide [PMID 19236751, 19379560, 19769630, 20458559, 20698225, 20953137 and 7 more]; BKM120 [PMID 31539632]; Benzo[ghi]perylene [PMID 35182551]; CH-223191 [PMID 35182551]; Copper [PMID 24690739, 30911355]; Dasatinib [PMID 16740687, 20145167, 23825585]; Delta(9)-tetrahydrocannabinol [PMID 18454173]; Dimethyldithiocarbamate [PMID 17079469]; FR900359 [PMID 37730182]; GW 9662 [PMID 28834734]; Glucose [PMID 22561310, 33962019, 33992720]; Glyphosate [PMID 31295307]; Gold [PMID 17079469]; L-cysteine [PMID 15890017]; L-mimosine [PMID 10530763]; LY294002 [PMID 11322924, 15601625, 17148679, 18622747, 21179458]; Lactic Acid [PMID 30851411].
CDKN1B is affected by Licochalcone B [PMID 35948134]; Maxacalcitol [PMID 16039115]; N-acetyl-L-cysteine [PMID 18022818, 30917517]; N-benzyloxycarbonyl-L-leucyl-L-leucyl-L-leucinal [PMID 17283133]; NS-398 [PMID 14567460, 24184161]; Nicotine [PMID 15231866, 18805435]; PP2 [PMID 26056802, 28215542]; Panduratin A [PMID 16497706]; Resveratrol [PMID 15829497, 16761963, 17050787, 17088997, 17513867, 17804756 and 12 more]; Ro 41-5253 [PMID 12421932]; Rosiglitazone [PMID 20210794]; SB 203580 [PMID 19082730]; Sanggenon C [PMID 37346933]; Terfenadine [PMID 12244568]; Tomentosin [PMID 30917517]; U0126 [PMID 15930308, 22101421, 26056802]; Vitamin E [PMID 12352461]; acetylsalicylic acid [PMID 19908241]; acrylamide [PMID 20734998]; acrylonitrile [PMID 30236600, 33132245]; acteoside [PMID 17634406]; afimoxifene [PMID 15665275]; aflatoxin B1 [PMID 27153756]; all-trans-retinoic acid [PMID 11348869, 11519864, 11595732, 12421932, 15194426, 15695403 and 9 more]; allose [PMID 18930000].
CDKN1B is affected by alpha-naphthoflavone [PMID 15157999, 22266097]; alvespimycin [PMID 19440035]; alvocidib [PMID 10537362, 12589031, 15180955]; aristolochic acid A [PMID 33212167]; arotinoid acid [PMID 11348869]; arsenite(3-) [PMID 23974009]; aspartame [PMID 33992720]; atorvastatin [PMID 16470222, 18172863]; atrazine [PMID 18585445]; benzo[a]pyrene [PMID 17141280, 27901495, 30236600]; berberine [PMID 16505103]; bicalutamide [PMID 11845989]; bisphenol A [PMID 20692330, 21722727, 24809654, 25130739, 27998958, 28628672 and 4 more]; bisphenol F [PMID 28628672]; bortezomib [PMID 14749476, 15173093, 15543232, 18223318, 18445700, 18451165 and 4 more]; brassinolide [PMID 20833159]; cadmium atom [PMID 28176351]; cadmium dichloride [PMID 27510461, 32512071, 33129824]; calciol [PMID 12907249]; calcitriol [PMID 9783903, 10825140, 11270487, 11519864, 12954644, 16039115 and 1 more]; capsaicin [PMID 19855437, 22226932]; carbamazepine [PMID 24752500]; carbonyl cyanide p-trifluoromethoxyphenylhydrazone [PMID 19819288]; carnosic acid [PMID 23239002]; casticin [PMID 27862857].
CDKN1B is affected by celecoxib [PMID 18172863, 19428934, 21737646]; chelator [PMID 30911355]; chenodeoxycholic acid [PMID 20818264]; chloropicrin [PMID 24548678]; chromium(6+) [PMID 19377290]; cisplatin [PMID 19636294, 20145152, 21092744, 21274007, 27514524, 30871063 and 1 more]; clotrimazole [PMID 20724915]; copper(II) oxide [PMID 22077320, 32285662]; cudraflavone B [PMID 23881456]; curcumin [PMID 15713895, 17602960, 18156803, 18226269, 18593936, 21594647 and 3 more]; cyclophosphamide [PMID 16322899]; cyclosporin A [PMID 20106945, 21865292, 25562108]; cytochalasin B [PMID 27640744]; deguelin [PMID 33512557]; desferrioxamine B [PMID 33962019, 35690295]; dexamethasone [PMID 19428934, 28628672, 34537908]; diallyl trisulfide [PMID 14693049]; diclofenac [PMID 24752500]; digitoxin [PMID 22037315]; dioscin [PMID 33359023]; dioxygen [PMID 17914565]; disulfiram [PMID 17079463, 24690739]; divanadium pentaoxide [PMID 17459161]; doxorubicin [PMID 16036217, 16322899, 16705698, 17893511, 17935137]; ellipticine [PMID 21843585].
CDKN1B is affected by endosulfan [PMID 34856488]; entinostat [PMID 15059916]; enzalutamide [PMID 30940724]; esculetin [PMID 31313495]; estrogen [PMID 11230179]; etoposide [PMID 17935137]; eugenol [PMID 22686307]; farnesol [PMID 17138864]; fenofibrate [PMID 29134746]; fenvalerate [PMID 22850687]; flavanone [PMID 22056764]; fluoxetine [PMID 18371935]; folic acid [PMID 16361273, 26056802]; formaldehyde [PMID 30236600]; fulvestrant [PMID 17283133, 21367843, 23029392, 31601247, 33484789]; gallic acid [PMID 22245431]; gamma-tocopherol [PMID 12368234]; gefitinib [PMID 14679152, 16322342, 16740687, 17513607]; genistein [PMID 15829497]; geraniol [PMID 17138864, 21371438]; gingerol [PMID 28249781]; glucocorticoid [PMID 15034294]; gold molecular entity [PMID 34973136]; guggulsterone [PMID 17475222]; hemin [PMID 17283133].
CDKN1B is affected by heparin [PMID 18057711, 20201787]; hesperetin [PMID 17927510]; hesperidin [PMID 34984768]; hexachlorobenzene [PMID 28215542]; hexadecanoic acid [PMID 28073184]; hydrazone [PMID 22056764]; hydrogen chloride [PMID 20818264]; hydroxyurea [PMID 10961388, 17653085]; imatinib methanesulfonate [PMID 12446442]; indole-3-methanol [PMID 16082211, 20570586]; indometacin [PMID 11260862, 16984733, 19428934, 28628672]; isoeugenol [PMID 22686307]; isoflavones [PMID 17374662]; isoprene [PMID 30236600]; isosilybin A [PMID 18435416]; ivermectin [PMID 28811376, 32959892]; lactacystin [PMID 12149143, 17283133, 23029392]; lamivudine [PMID 15784690]; lapatinib [PMID 15665275, 20701607, 32890875]; linalool [PMID 19922762]; lithium chloride [PMID 17440966]; lovastatin [PMID 9848777, 10502407, 15118409, 18034278, 20578043]; luteolin [PMID 11322924]; medroxyprogesterone acetate [PMID 17283133]; melatonin [PMID 33962019].
CDKN1B is affected by menadione [PMID 19082730]; metformin [PMID 29309887]; methotrexate [PMID 22183962]; methoxsalen [PMID 15157999]; mifepristone [PMID 17283133, 17545545, 22266097, 34537908]; minocycline [PMID 21719015]; motexafin gadolinium [PMID 16357179]; mycophenolic acid [PMID 12193749, 20736080]; myo-inositol hexakisphosphate [PMID 15868430]; nickel dichloride [PMID 28552779]; nimesulide [PMID 12717830, 14567460]; ochratoxin A [PMID 30428381, 30763683]; organotin compound [PMID 32525019]; orlistat [PMID 15138278]; oxaliplatin [PMID 15204521, 30031110]; paclitaxel [PMID 29309887]; palbociclib [PMID 17537993, 20473330]; panobinostat [PMID 18445700]; perfluorooctane-1-sulfonic acid [PMID 29063134, 32700164]; perfluorooctanoic acid [PMID 29502166]; perillyl alcohol [PMID 17138864]; phenethyl caffeate [PMID 26056802]; phorbol 13-acetate 12-myristate [PMID 12421932]; phosphatidylcholine(1+) [PMID 21695227]; picoxystrobin [PMID 33512557].
CDKN1B is affected by pinostrobin [PMID 37777166]; pioglitazone [PMID 26643070]; platycodin D [PMID 25431082, 27432230]; polychlorobiphenyl [PMID 21334430]; potassium chromate [PMID 22079256]; prednisone [PMID 15034294]; progesterone [PMID 18850315, 22064387, 23029392]; pterostilbene [PMID 23313376]; pyrimidines [PMID 25281741]; quercetin [PMID 11322924, 15829497, 25293876, 27132804, 27514524]; quinazolines [PMID 25281741]; raloxifene hydrochloride [PMID 16536755, 22965848]; rimonabant [PMID 16822929]; ritonavir [PMID 19386116]; rubitecan [PMID 21695227]; silibinin [PMID 18435416, 25868784]; silver molecular entity [PMID 29703973]; simvastatin [PMID 12963647, 17428261, 18337644, 18804536, 20878096]; sirolimus [PMID 12417722, 12565877, 14979923, 15070696, 16455087, 18622747 and 1 more]; sirtinol [PMID 23881456]; sodium arsenite [PMID 10764629, 19082730, 24535192, 29039521, 30123091, 32890875]; sorafenib [PMID 19139124, 19878585, 23036488]; staurosporine [PMID 16618747]; stilbenoid [PMID 25980588]; sulindac sulfone [PMID 18593937].
CDKN1B is affected by tamoxifen [PMID 12866041, 15665275, 17876043]; temozolomide [PMID 20980775]; terazosin [PMID 12883741]; tert-butyl hydroperoxide [PMID 35690295]; thiophenes [PMID 16140954]; tipifarnib [PMID 17876043]; trichostatin A [PMID 17185465, 17431121, 23770000]; troglitazone [PMID 11034103, 11318962, 11343236, 12149143, 12595159, 12680223 and 7 more]; ursolic acid [PMID 24802810]; valproic acid [PMID 17653085, 21708246, 21737646, 23179753, 25979313, 28001369]; valsartan [PMID 19225232]; vemurafenib [PMID 27169980]; vorinostat [PMID 12446442, 15173093, 16144943, 17431121, 19220424, 19440035 and 1 more]; wogonin [PMID 23872260]; wortmannin [PMID 17935137]; zidovudine [PMID 15784690]; zinc acetate [PMID 16357179]; zinc dichloride [PMID 21540303]; zoledronic acid [PMID 16322342, 19530242].
CDKN1B is in a complex with AHR; CCND1; CCNE1 [PMID 17409098]; CDK2 [PMID 17409098]; CDK4; CDK6; CDKN1A; FOXL2; FOXO3; SRC.